Ssr4: innate immunity interactions
Curated in InnateDB. Organism: Mus musculus.

- Eed physically associates with Ssr4 (physical association). coimmunoprecipitation, stem cell, embryo, PMID 24457600